COX1 (cytochrome c oxidase subunit I)
Signalling relations curated in SPIKE. Organism: Homo sapiens.

Interacts with: CDC42 (Y2H) [PMID 20936779]